Other reactions (part 25 of 36)

ModelSEED model template for mycobacteria. Each reaction is followed by the functional roles that bring it into a model.

2 H+ + 3 Malonyl-CoA + Hexanoyl-CoA => 4 CoA + 3 CO2 + 2,4-dihydroxy-6-pentylbenzoic acid (rxn24477; gapfilling)
Geranyldiphosphate + 2,4-dihydroxy-6-pentylbenzoic acid => PPi + CBGA (rxn24478; gapfilling)
O2 + CBGA => H2O2 + 1-hydroxy-6,6,9-trimethyl-3-pentyl-6a,7,8,10a-tetrahydro-6H-benzo[c]chromene-2-carboxylic acid (rxn24479; gapfilling)
O2 + CBGA => H2O2 + 5-hydroxy-2-methyl-2-(4-methylpent-3-enyl)-7-pentyl-chromene-6-carboxylic acid (rxn24481; gapfilling)
H+ + 1-hydroxy-6,6,9-trimethyl-3-pentyl-6a,7,8,10a-tetrahydro-6H-benzo[c]chromene-2-carboxylic acid => CO2 + Dronabinol (rxn24482; gapfilling)
H+ + 5-hydroxy-2-methyl-2-(4-methylpent-3-enyl)-7-pentyl-chromene-6-carboxylic acid => CO2 + Cannabichromene (rxn24484; gapfilling)
Neryl diphosphate + 2,4-dihydroxy-6-pentylbenzoic acid => PPi + CBNRA (rxn24485; gapfilling)
Acetyl-CoA + 12 H+ + 5 Malonyl-CoA => 2 H2O + 6 CoA + 5 CO2 + 2,4-dihydroxy-6-pentylbenzoic acid (rxn24486; gapfilling)
Acetyl-CoA + Neu5Ac => CoA + N-Acetyl-9-O-acetylneuraminate (rxn24487; gapfilling)
CBNRA => 2 H+ + 5-hydroxy-2-methyl-2-(4-methylpent-3-enyl)-7-pentyl-chromene-6-carboxylic acid (rxn24489; gapfilling)
UDP-N-acetylglucosamine + MANNOSYL-ETCETERA-MANNOSYL-R <=> UDP + H+ + ACETYL-GLUCOSAMINYL-ETCETERA-MANNOSYL-R (rxn24490; gapfilling)
UDP-N-acetylglucosamine + DI-N-ACETYL-BETA-D-GLUCOSAMINYL <=> UDP + H+ + TRI-N-ACETYL-BETA-D-GLUCOSAMINYL (rxn24491; gapfilling)
UDP-N-acetylglucosamine + GLUCOSAMINYL-ETCETERA-MANNOSYL-R <=> UDP + GLUCOSAMINYL-14-ETCETERA-MANNOSYL-R (rxn24492; gapfilling)
NADPH + O2 + H+ + delta5-Avenasterol => H2O + NADP + (22alpha)-hydroxy-isofucosterol (rxn24494; gapfilling)
2 O2 + beta-Carotene => 2 beta-Ionone + 4,9-dimethyldodeca-2,4,6,8,10-pentaene-1,12-dial (rxn24496; gapfilling)
2 O2 + Lutein => 3-hydroxy-9-apo-delta-caroten-9-one + 3-hydroxy-9-apo-beta-caroten-9-one + 4,9-dimethyldodeca-2,4,6,8,10-pentaene-1,12-dial (rxn24497; gapfilling)
H2O + Acyl-[acyl-carrier protein] <=> ACP + Fatty-Acids (rxn24506; gapfilling)
O2 + H+ + Stearoyl-[acyl-carrier protein] + Reduced-ferredoxins <=> 2 H2O + Oleoyl-ACPs + Oxidized-ferredoxins (rxn24508; gapfilling)
ATP + CoA + Long-Chain-Fatty-Acids <=> PPi + AMP + H+ + Fatty-Acyl-CoA (rxn24510; gapfilling)
4alpha-hydroxy-5,6,7,8-tetrahydrobiopterin <=> H2O + BIOPTERIN (rxn24515; gapfilling)
dGTP + Depurinated-DNA <=> Deoxyribose triphosphate + DNA-N (rxn24517; gapfilling)
NADP + TRANS-D2-ENOYL-COA <=> NADPH + H+ + TETRADEHYDROACYL-COA (rxn24518; gapfilling)
H2O + Propionyl-CoA => CoA + H+ + Propionate (rxn24522; gapfilling)
H2O + Diacylglycerides <=> Carboxylates + Monoacylglycerols (rxn24525; gapfilling)
H2O + Triacylglycerols <=> H+ + Carboxylates + Diacylglycerides (rxn24526; gapfilling)
H2O + Monoacylglycerols <=> Glycerol + Carboxylates (rxn24527; gapfilling)
3-phosphoadenylylsulfate + CHONDROITIN-4-SULFATE <=> Adenosine 3-5-bisphosphate + H+ + CHONDROITIN-46-DISULFATE (rxn24530; gapfilling)
Quinate + NAD-P-OR-NOP <=> H+ + 5-Dehydroquinate + NADH-P-OR-NOP (rxn24537; gapfilling)
GDP-mannose + Heteroglycans <=> GDP + 3-Alpha-Mannosyl-Heteroglycans (rxn24550; gapfilling)
O2 + 2-Oxoglutarate + Dihydroflavonols <=> H2O + CO2 + Succinate + H+ + Flavonols (rxn24553; gapfilling)
IdB 1027 + UDP-GLUCOSE <=> UDP + H+ + cyanidin 5-O-beta-D-glucoside (rxn24556; gapfilling)
cyanidin 5-O-beta-D-glucoside + UDP-GLUCOSE <=> UDP + cyanidin-3,5-diglucoside (rxn24558; gapfilling)
Sulfuretin + UDP-GLUCOSE <=> UDP + H+ + sulfuretin 6-glucoside (rxn24568; gapfilling)
zeta-Carotene + Acceptor <=> Neurosporene + Donor-H2 (rxn24570; gapfilling)
O2 + epsilon,epsilon-carotene-3-diol + Donor-H2 <=> H2O + Lactucaxanthin + Acceptor (rxn24573; gapfilling)
O2 + 4-Methylcatechol => H+ + 2-Hydroxy-6-oxo-hept-2,4-dienoate (rxn24579; gapfilling)
H2O + S-(4-methylthiobutylhydroximoyl)-L-cysteine => NH3 + Pyruvate + H+ + 4-Methylthiobutylthiohydroximate (rxn24582; gapfilling)
pyrrocorphinate + Donor-H2 <=> Acceptor + dihydrocorphinate (rxn24588; gapfilling)
dihydrocorphinate + Donor-H2 <=> Acceptor + tetrahydrocorphinate (rxn24589; gapfilling)
tetrahydrocorphinate <=> factor F430 seco-precursor (rxn24590; gapfilling)
H+ + factor F430 seco-precursor <=> H2O + Factor F430 (rxn24591; gapfilling)
H2O2 + Heme <=> Heme D (rxn24592; gapfilling)
Glyceraldehyde3-phosphate => Phosphate + enolaldehyde (rxn24594; gapfilling)
GTP + L-Lactate => GDP + H+ + (2S)-2-phospholactate (rxn24595; gapfilling)
GTP + H+ + (2S)-2-phospholactate <=> PPi + lactyl-(2)-diphospho-(5')-guanosine (rxn24596; gapfilling)
L-Glutamate + GTP + Coenzyme F420-0 => Phosphate + GDP + H+ + coenzyme gamma-F420-1 (rxn24597; gapfilling)
L-Glutamate + GTP + coenzyme gamma-F420-1 => Phosphate + GDP + H+ + coenzyme F420-2 (rxn24598; gapfilling)
ATP + L-Glutamate + coenzyme F420-2 => ADP + Phosphate + H+ + coenzyme alpha-F420-3 (rxn24604; gapfilling)
H+ + Methanol + MTAC <=> H2O + METHYL-MTAC (rxn24606; gapfilling)
CoM + METHYL-MTAC <=> H+ + Methyl CoM + MTAC (rxn24607; gapfilling)
H+ + Methanamine + MtmC-Proteins <=> NH3 + Methylated-MtmC-Proteins (rxn24608; gapfilling)
CoM + Methylated-MtmC-Proteins <=> H+ + Methyl CoM + MtmC-Proteins (rxn24609; gapfilling)
H+ + (CH3)2NH + MtbC-Proteins <=> Methanamine + Methylated-MtbC-Proteins (rxn24610; gapfilling)
CoM + Methylated-MtbC-Proteins <=> H+ + Methyl CoM + MtbC-Proteins (rxn24611; gapfilling)
H+ + (CH3)3N + MttC-Proteins <=> (CH3)2NH + Methylated-MttC-Proteins (rxn24612; gapfilling)
CoM + Methylated-MttC-Proteins <=> H+ + Methyl CoM + MttC-Proteins (rxn24613; gapfilling)
Methanophenazine + Reduced-Factor-F420 <=> Dihydromethanophenazine + Oxidized-Factor-F420 (rxn24614; gapfilling)
H2O + Phosphoenolpyruvate + Glycerone-phosphate <=> methanofuran biosynththesis intermediate MF1 (rxn24618; gapfilling)
methanofuran biosynththesis intermediate MF1 => Phosphate + methanofuran biosynththesis intermediate MF2 (rxn24619; gapfilling)
methanofuran biosynththesis intermediate MF2 <=> H2O + methanofuran biosynththesis intermediate MF3 (rxn24620; gapfilling)
methanofuran biosynththesis intermediate MF3 => phosphate-ester-of-dihydrofuran (rxn24621; gapfilling)
phosphate-ester-of-dihydrofuran => H2O + 2,4-substituted-furan phosphate (rxn24622; gapfilling)
H2O + Acetyl-CoA + trans-homoaconitate => CoA + H+ + pentane-1,3,4,5-tetracarboxylate (rxn24623; gapfilling)
H2O + hexane-6-keto-1,3,4,6-tetracarboxylate => CO2 + 2 H+ + pentane-1,3,4,5-tetracarboxylate (rxn24624; gapfilling)
hexane-6-ol-1,3,4,6-tetracarboxylate => 2 H+ + hexane-6-keto-1,3,4,6-tetracarboxylate (rxn24625; gapfilling)
ATP + H+ + 2,4-substituted-furan phosphate + NADH-P-OR-NOP <=> ADP + Phosphate + 2-furaldehyde phosphate + NAD-P-OR-NOP (rxn24627; gapfilling)
Amino-Acids-20 + 2-furaldehyde phosphate <=> 2-Oxo-carboxylates + 2-methylamine-furan phosphate (rxn24630; gapfilling)
Phosphate + p-(beta-aminoethyl)phenoxy-methyl-2-(aminomethyl)furan => Tyramine + 2-methylamine-furan phosphate (rxn24631; gapfilling)
L-Glutamate + p-(beta-aminoethyl)phenoxy-methyl-2-(aminomethyl)furan <=> H2O + 4-[N-gamma-L-glutamyl-)-p-(beta-aminoethyl)phenoxy-methyl]-2-(aminomethyl)furan (rxn24632; gapfilling)
L-Glutamate + 4-[N-gamma-L-glutamyl-)-p-(beta-aminoethyl)phenoxy-methyl]-2-(aminomethyl)furan <=> H2O + 4-[N-gamma-L-glutamyl-gamma-L-glutamyl-)-p-(beta-aminoethyl)phenoxy-methyl]-2-(aminomethyl)furan (rxn24633; gapfilling)
HTCA + 4-[N-gamma-L-glutamyl-gamma-L-glutamyl-)-p-(beta-aminoethyl)phenoxy-methyl]-2-(aminomethyl)furan <=> H2O + Methanofurans (rxn24634; gapfilling)
H+ + PRPP + ABEE => CO2 + PPi + 4-(beta-D-ribofuranosyl)aminobenzene-5'-phosphate (rxn24636; gapfilling)
H+ + Methyl sulfide + MtsB-Proteins <=> MTTL + Methylated-MtsB-Proteins (rxn24637; gapfilling)
CoM + Methylated-MtsB-Proteins <=> H+ + Methyl CoM + MtsB-Proteins (rxn24638; gapfilling)
MTTL + MtsB-Proteins <=> H2S + Methylated-MtsB-Proteins (rxn24639; gapfilling)
H+ + 3-Methylthiopropionate + MtsB-Proteins <=> 3-mercaptopropanoic acid + Methylated-MtsB-Proteins (rxn24640; gapfilling)
H+ + artilacer + MtqC-Proteins <=> (CH3)3N + Methylated-MtqC-Proteins (rxn24641; gapfilling)
CoM + Methylated-MtqC-Proteins <=> H+ + Methyl CoM + MtqC-Proteins (rxn24642; gapfilling)
THIOHYDROXIMATE-O-SULFATES <=> ISOTHIOCYANATES (rxn24644; gapfilling)
CDPDIACYLGLYCEROL + L-1-PHOSPHATIDYL-GLYCEROL <=> CMP + H+ + CARDIOLIPIN (rxn24650; gapfilling)
H2S + 2 Cytochromes-C-Oxidized <=> H+ + S + 2 Cytochromes-C-Reduced (rxn24656; gapfilling)
Glutarate => 2-Oxoadipate (rxn24659; gapfilling)
Cyanidin 3-O-glucoside + UDP-GLUCOSE <=> UDP + H+ + cyanidin-3,5-diglucoside (rxn24660; gapfilling)
UDP-glucose + Cyanidin 3-O-glucoside <=> UDP + H+ + cyanidin-3,5-diglucoside (rxn24661; gapfilling)
GSH + S <=> S-Sulfanylglutathione (rxn24663; gapfilling)
H2O + NADP + 5-Oxopentanoate <=> NADPH + 2 H+ + Glutarate (rxn24668; gapfilling)
O2 + beta-Carotene + Donor-H2 <=> H2O + 2 H+ + Echinenone + Acceptor (rxn24669; gapfilling)
O2 + Echinenone + Donor-H2 <=> H2O + 2 H+ + Canthaxanthin + Acceptor (rxn24670; gapfilling)
2 H2O + beta-Carotene => 4 H+ + 4,4'-dihydro-beta,beta-carotene (rxn24675; gapfilling)
beta-Carotene => 4 H+ + 3,4,3',4'-tetradehydro-beta,beta-carotene (rxn24677; gapfilling)
H2S2O3 + 2 Thiols <=> H+ + Sulfite + H2S + Disulfides (rxn24684; gapfilling)
delphinidin 3-O-(6''-O-malonyl)-beta-glucoside + UDP-GLUCOSE <=> UDP + H+ + Delphinidin 3-O-(6''-O-malonyl)-beta-glucoside-3'-O-beta-glucoside (rxn24690; gapfilling)
Delphinidin 3-O-(6''-O-malonyl)-beta-glucoside-3'-O-beta-glucoside + UDP-GLUCOSE => UDP + H+ + Ternatin C5 (rxn24692; gapfilling)
L-Proline + Acceptor <=> H+ + 1-Pyrroline-5-carboxylate + Donor-H2 (rxn24693; gapfilling)
H2O + ATP + L-Glutamine + Sirohydrochlorin <=> ADP + Phosphate + L-Glutamate + H+ + siroamide (rxn24695; gapfilling)
Fe+2 + siroamide <=> 2 H+ + siroheme amide (rxn24696; gapfilling)
O2 + Echinenone + Donor-H2 <=> H2O + Acceptor + 3-hydroxy-4-keto-beta,beta-carotene (rxn24697; gapfilling)
O2 + 4-ketotorulene + Donor-H2 <=> H2O + Acceptor + 3-hydroxy-3'-4'-didehydro-beta,psi-caroten-4-one (rxn24700; gapfilling)
4 H2O + O2 + 5 S <=> 4 H+ + Sulfite + 2 H2S + H2S2O3 (rxn24706; gapfilling)
Delphin + UDP-GLUCOSE <=> UDP + H+ + Delphinidin 3,5,3'-triglucoside (rxn24708; gapfilling)
delphinidin 3-O-glucosyl-5-O-caffeoylglucoside + UDP-GLUCOSE <=> UDP + H+ + delphinidin 3-O-glucosyl-5-O-caffeoylglucoside-3'-O-glucoside (rxn24711; gapfilling)
H2O2 + 2-Oxo-6-aminocaproate => H2O + CO2 + 5-Aminopentanoate (rxn24718; gapfilling)
NADH + O2 + 2 H+ + Carbon disulfide <=> H2O + NAD + H2S + Carbonyl sulfide (rxn24741; gapfilling)
2-(indole-3-yl)-4,5-dihydro-1,3-thiazole-4-carboxylic acid => CO2 + H+ + 3-thiazol-2'-yl-indole (rxn24742; gapfilling)
1-(9Z,12Z-octadecadienoyl)-2-hexadecanoyl-3-O-beta-D-galactosyl-sn-glycerol <=> 2 H+ + 1-(9Z,12Z,15Z-octadecatrienoyl)-2-hexadecanoyl-3-O-beta-D-galactosyl-sn-glycerol (rxn24763; gapfilling)
1-(9Z-octadecenoyl)-2-(7Z-hexadecenoyl)-3-O-beta-D-galactosyl-sn-glycerol, <=> 2 H+ + 1-(9Z,12Z-octadecadienoyl)-2-(7Z-hexadecenoyl)-3-O-beta-D-galactosyl-sn-glycerol (rxn24765; gapfilling)
1-(9Z,12Z-octadecadienoyl)-2-(7Z-hexadecenoyl)-3-O-beta-D-galactosyl-sn-glycerol <=> 2 H+ + 1-(9Z,12Z,15Z-octadecatrienoyl)-2-(7Z-hexadecenoyl)-3-O-beta-D-galactosyl-sn-glycerol (rxn24767; gapfilling)
1-(9Z-octadecenoyl)-2-(7Z,10Z-hexadecadienoyl)-3-O-beta-D-galactosyl-sn-glycerol <=> 2 H+ + 1-(9Z,12Z-octadecadienoyl)-2-(7Z,10Z-hexadecadienoyl)-3-O-beta-D-galactosyl-sn-glycerol (rxn24769; gapfilling)
1-(9Z,12Z-octadecadienoyl)-2-(7Z,10Z-hexadecadienoyl)-3-O-beta-D-galactosyl-sn-glycerol <=> 2 H+ + 1-(9Z,12Z,15Z-octadecatrienoyl)-2-(7Z,10Z-hexadecadienoyl)-3-O-beta-D-galactosyl-sn-glycerol (rxn24771; gapfilling)
1-(9Z-octadecenoyl)-2-(7Z,10Z,13Z-hexadecatrienoyl)-3-O-beta-D-galactosyl-sn-glycerol <=> 2 H+ + 1-(9Z,12Z-octadecadienoyl)-2-(7Z,10Z,13Z-hexadecatrienoyl)-3-O-beta-D-galactosyl-sn-glycerol (rxn24773; gapfilling)
1-(9Z,12Z-octadecadienoyl)-2-(7Z,10Z,13Z-hexadecatrienoyl)-3-O-beta-D-galactosyl-sn-glycerol <=> 2 H+ + 1-(9Z,12Z,15Z-octadecatrienoyl)-2-(7Z,10Z,13Z-hexadecatrienoyl)-3-O-beta-D-galactosyl-sn-glycerol (rxn24775; gapfilling)
1-(9Z-octadecenoyl)-2-(7Z-hexadecenoyl)-3-O-beta-D-galactosyl-sn-glycerol, <=> 2 H+ + 1-(9Z-octadecenoyl)-2-(7Z,10Z-hexadecadienoyl)-3-O-beta-D-galactosyl-sn-glycerol (rxn24777; gapfilling)
1-(9Z-octadecenoyl)-2-(7Z,10Z-hexadecadienoyl)-3-O-beta-D-galactosyl-sn-glycerol <=> 2 H+ + 1-(9Z-octadecenoyl)-2-(7Z,10Z,13Z-hexadecatrienoyl)-3-O-beta-D-galactosyl-sn-glycerol (rxn24779; gapfilling)
1-(9Z,12Z-octadecadienoyl)-2-hexadecanoyl-3-O-beta-D-galactosyl-sn-glycerol <=> 2 H+ + 1-(9Z,12Z-octadecadienoyl)-2-(7Z-hexadecenoyl)-3-O-beta-D-galactosyl-sn-glycerol (rxn24781; gapfilling)
1-(9Z,12Z-octadecadienoyl)-2-(7Z-hexadecenoyl)-3-O-beta-D-galactosyl-sn-glycerol <=> 2 H+ + 1-(9Z,12Z-octadecadienoyl)-2-(7Z,10Z-hexadecadienoyl)-3-O-beta-D-galactosyl-sn-glycerol (rxn24783; gapfilling)
1-(9Z,12Z-octadecadienoyl)-2-(7Z,10Z-hexadecadienoyl)-3-O-beta-D-galactosyl-sn-glycerol <=> 2 H+ + 1-(9Z,12Z-octadecadienoyl)-2-(7Z,10Z,13Z-hexadecatrienoyl)-3-O-beta-D-galactosyl-sn-glycerol (rxn24785; gapfilling)
1-(9Z,12Z,15Z-octadecatrienoyl)-2-hexadecanoyl-3-O-beta-D-galactosyl-sn-glycerol <=> 2 H+ + 1-(9Z,12Z,15Z-octadecatrienoyl)-2-(7Z-hexadecenoyl)-3-O-beta-D-galactosyl-sn-glycerol (rxn24787; gapfilling)
1-(9Z,12Z,15Z-octadecatrienoyl)-2-(7Z-hexadecenoyl)-3-O-beta-D-galactosyl-sn-glycerol <=> 2 H+ + 1-(9Z,12Z,15Z-octadecatrienoyl)-2-(7Z,10Z-hexadecadienoyl)-3-O-beta-D-galactosyl-sn-glycerol (rxn24789; gapfilling)
1-(9Z,12Z,15Z-octadecatrienoyl)-2-(7Z,10Z-hexadecadienoyl)-3-O-beta-D-galactosyl-sn-glycerol <=> 2 H+ + 1-(9Z,12Z,15Z-octadecatrienoyl)-2-(7Z,10Z,13Z-hexadecatrienoyl)-3-O-beta-D-galactosyl-sn-glycerol (rxn24791; gapfilling)
1,2-(9Z,12Z-octadecadienoyl)-3-O-[alpha-D-galactosyl-(1->6)-O-beta-D-galactosyl]-sn-glycerol <=> 2 H+ + 1-18:3-2-18:2-digalactosyldiacylglycerol (rxn24793; gapfilling)
1-18:3-2-18:2-digalactosyldiacylglycerol <=> 2 H+ + 1,2-(9Z,12Z,15Z-octadecatrienoyl)-3-O-[alpha-D-galactosyl-(1->6)-O-beta-D-galactosyl]-sn-glycerol (rxn24795; gapfilling)
1,2-(9Z,12Z-octadecadienoyl)-3-O-[alpha-D-galactosyl-(1->6)-O-beta-D-galactosyl]-sn-glycerol <=> 2 H+ + 1-(9Z,12Z-octadecenoyl)-2-(9Z,12Z,15Z-octadecatrienoyl)-3-O-[alpha-D-galactosyl-(1->6)-O-beta-D-galactosyl]-sn-glycerol (rxn24797; gapfilling)
1-(9Z,12Z-octadecenoyl)-2-(9Z,12Z,15Z-octadecatrienoyl)-3-O-[alpha-D-galactosyl-(1->6)-O-beta-D-galactosyl]-sn-glycerol <=> 2 H+ + 1,2-(9Z,12Z,15Z-octadecatrienoyl)-3-O-[alpha-D-galactosyl-(1->6)-O-beta-D-galactosyl]-sn-glycerol (rxn24799; gapfilling)
1-18:1-2-16:0-phosphatidylglycerol <=> 2 H+ + 1-(9Z,12Z-octadecadienoyl)-2-hexadecanoyl-sn-glycero-3-phospho-(1'-sn-glycerol) (rxn24801; gapfilling)
1-(9Z,12Z-octadecadienoyl)-2-hexadecanoyl-sn-glycero-3-phospho-(1'-sn-glycerol) <=> 2 H+ + 1-(9Z,12Z,15Z-octadecatrienoyl)-2-hexadecanoyl-sn-glycero-3-phospho-(1'-sn-glycerol) (rxn24803; gapfilling)
1-(9Z,12Z-octadecadienoyl)-2-hexadecanoyl-sn-glycero-3-phospho-(1'-sn-glycerol) <=> 2 H+ + 1-(9Z,12Z-octadecadienoyl)-2-(3E-hexadecenoyl)-sn-glycero-3-phospho-(1'-sn-glycerol) (rxn24805; gapfilling)
1-(9Z,12Z,15Z-octadecatrienoyl)-2-hexadecanoyl-sn-glycero-3-phospho-(1'-sn-glycerol) <=> 2 H+ + 1-(9Z,12Z,15Z-octadecatrienoyl)-2-(3E-hexadecenoyl)-sn-glycero-3-phospho-(1'-sn-glycerol) (rxn24807; gapfilling)
H2S2O3 + Donor-H2 <=> H+ + Sulfite + H2S + Acceptor (rxn24827; gapfilling)
H2O + GTP => PPi + Precursor Z (rxn24829; gapfilling)
H2O + Precursor Z + 2 Thiocarboxylated-MPT-synthases <=> Molybdopterin + 2 MPT-Synthases (rxn24830; gapfilling)
O2 + Donor-H2 + Linoleoyl-groups <=> 2 H2O + Acceptor + Gamma-linolenoyl-groups (rxn24831; gapfilling)
Gamma-linolenoyl-groups <=> 8,11,14-Icosatrienoate (rxn24835; gapfilling)
O2 + 8,11,14-Icosatrienoate + Donor-H2 <=> 2 H2O + Arachidonate + Acceptor (rxn24837; gapfilling)
O2 + eicosatetraenoate + Donor-H2 <=> 2 H2O + Eicosapentaenoic acid + Acceptor (rxn24842; gapfilling)
2 H+ + L-Cysteine + Molybdoenzyme molybdenum cofactor <=> H2O + L-Alanine + MoOS(OH)Dtpp-mP (rxn24844; gapfilling)
2 H+ + 24-methyldesmosterol <=> (24S)-methylcholest-5-en-3beta-ol (rxn24846; gapfilling)
6-Hydroxyflavone + UDP-GLUCOSE <=> UDP + H+ + 6-O-beta-D-glucosyl-6-hydroxyflavone (rxn24847; gapfilling)
7-Hydroxyflavone + UDP-GLUCOSE <=> UDP + 7-O-beta-D-glucosyl-7-hydroxyflavone (rxn24849; gapfilling)
Malonyl-CoA + 7-O-beta-D-glucosyl-7-hydroxyflavone => CoA + 7-hydroxyflavone 7-O-(6-malonyl-beta-D-glucoside) (rxn24851; gapfilling)
Tetrathionate + Donor-H2 <=> 2 H2S2O3 + Acceptor (rxn24854; gapfilling)
Tetrathionate <=> S + Trithionate (rxn24858; gapfilling)
1-18:1-2-16:0-digalactosyldiacylglycerol <=> 2 H+ + 1-18:2-2-16:0-digalactosyldiacylglycerol (rxn24859; gapfilling)
1-18:2-2-16:0-digalactosyldiacylglycerol <=> 2 H+ + 1-18:3-2-16:0-digalactosyldiacylglycerol (rxn24861; gapfilling)
1-16:0-2-18:2-digalactosyldiacylglycerol <=> 2 H+ + 1-16:0-2-18:3-digalactosyldiacylglycerol (rxn24863; gapfilling)
1-(9Z,12Z-octadecadienoyl)-2-(9Z,12Z,15Z-octadecatrienoyl)-3-O-beta-D-galactosyl-sn-glycerol <=> 2 H+ + 1,2-(9Z,12Z,15Z-octadecatrienoyl)-3-O-beta-D-galactosyl-sn-glycerol (rxn24869; gapfilling)
1-18:3-2-18:2-monogalactosyldiacylglycerol <=> 2 H+ + 1,2-(9Z,12Z,15Z-octadecatrienoyl)-3-O-beta-D-galactosyl-sn-glycerol (rxn24871; gapfilling)
Icosanoyl-CoA <=> 2 H+ + delta5-eicosenoyl-CoA (rxn24873; gapfilling)
S + H2S <=> H+ + Polysulfides (rxn24874; gapfilling)
Palmitoyl-ACP <=> 3 H+ + Delta6-hexadecenoyl-ACPs (rxn24882; gapfilling)
O2 + Palmitoyl-ACP + Donor-H2 <=> 2 H2O + Acceptor + Palmitoleoyl-ACPs (rxn24883; gapfilling)
O2 + Palmitoyl-ACP + Donor-H2 <=> 2 H2O + Acceptor + Delta4-hexadecenoyl-ACPs (rxn24885; gapfilling)
2 H+ + Malonyl-acyl-carrierprotein- + Delta4-hexadecenoyl-ACPs <=> CO2 + ACP + 3-oxo-petroselinoyl-ACPs (rxn24887; gapfilling)
Oleate <=> 2 H+ + 18:2delta9cis,12trans (rxn24889; gapfilling)
18:2delta9cis,12trans => 9-hydroxy-18:2delta10trans,12trans (rxn24890; gapfilling)
Cu:pyrimidine-2,6-bis(thiocarboxylate) radical + trichloromethyl radical => trichloromethylthioester of Cu:pyrimidine-2,6-bis(thiocarboxylate) (rxn24892; gapfilling)
H2O + trichloromethylthioester of Cu:pyrimidine-2,6-bis(thiocarboxylate) <=> 2 H+ + Cl- + trichloromethanethiol + Cu:pyrimidine-2-thiocarboxylate, 6-carboxylate (rxn24893; gapfilling)
trichloromethanethiol <=> Cl- + carbon chlorosulfide (rxn24894; gapfilling)
H2S + carbon chlorosulfide <=> H+ + 2 Cl- + Carbon disulfide (rxn24895; gapfilling)
H2O + carbon chlorosulfide <=> 2 H+ + 2 Cl- + Carbonyl sulfide (rxn24896; gapfilling)
trichloromethyl radical + Donor-H2 <=> 2 H+ + Chloroform + Acceptor (rxn24898; gapfilling)
NADPH + H+ + Emodin => H2O + NADP + Chrysophanol (rxn24899; gapfilling)
trichloromethyl radical + Donor-H2 <=> 3 H+ + Cl- + Acceptor + dichlorocarbene (rxn24901; gapfilling)
H2O + dichlorocarbene <=> H+ + 2 Cl- + CO (rxn24902; gapfilling)
2 H2O + dichlorocarbene <=> Formate + 3 H+ + 2 Cl- (rxn24903; gapfilling)
H2O + PROTEIN-C-TERMINAL-S-FARNESYL-L-CYSTEINE <=> H+ + Methanol + PROTEIN-C-TERMINAL-S-ETC-CYSTEINE (rxn24904; gapfilling)
H+ + Methyl chloride <=> Cl- + Methane (rxn24905; gapfilling)
Linoleate => 2 H+ + calendate (rxn24906; gapfilling)
Linoleate => 2 H+ + alpha-Eleostearic acid (rxn24908; gapfilling)
Farnesyldiphosphate <=> PPi + Copaene (rxn24910; gapfilling)
Farnesyldiphosphate <=> PPi + (+)-beta-barbatene (rxn24913; gapfilling)
Farnesyldiphosphate => PPi + beta-acoradiene (rxn24914; gapfilling)
(-)-alpha-Cuprenene => 2 H+ + (-)-cuparene (rxn24916; gapfilling)
Farnesyldiphosphate => PPi + alpha-Chamigrene (rxn24917; gapfilling)
Farnesyldiphosphate => PPi + delta-cuprenene (rxn24918; gapfilling)
Farnesyldiphosphate => PPi + beta-Elemene (rxn24919; gapfilling)
UDP-galactose + D-chiro-Inositol <=> UDP + H+ + 2-O-alpha-D-galactopyranosyl-D-chiro-inositol (rxn24921; gapfilling)
2-O-alpha-D-galactopyranosyl-D-chiro-inositol + Galactosides <=> O-alpha-D-galactopyranosyl-(1->6)-O-alpha-D-galactopyranosyl-(1->2)-1D-chiro-inositol (rxn24922; gapfilling)
O-alpha-D-galactopyranosyl-(1->6)-O-alpha-D-galactopyranosyl-(1->2)-1D-chiro-inositol + Galactosides <=> fagopyritol B3 (rxn24923; gapfilling)
UDP-galactose + D-chiro-Inositol <=> UDP + H+ + O-alpha-D-galactopyranosyl-(1->3)-1D-chiro-inositol (rxn24924; gapfilling)
O-alpha-D-galactopyranosyl-(1->3)-1D-chiro-inositol + Galactosides <=> O-alpha-D-galactopyranosyl-(1->6)-O-alpha-D-galactopyranosyl-(1->3)-1D-chiro-inositol (rxn24925; gapfilling)
O-alpha-D-galactopyranosyl-(1->6)-O-alpha-D-galactopyranosyl-(1->3)-1D-chiro-inositol + Galactosides <=> O-alpha-D-galactopyranosyl-(1->6)-O-alpha-D-galactopyranosyl-(1->6)-O-alpha-D-galactopyranosyl-(1->3)-1D-chiro-inositol (rxn24926; gapfilling)
H2O + N-Ribosylnicotinamide <=> H+ + Nicotinamide + RIBOSE (rxn24927; gapfilling)
H+ + Niacin + D-ribulose-1-P <=> Phosphate + Nicotinate D-ribonucleoside (rxn24928; gapfilling)
H2O + Nicotinate ribonucleotide => H+ + ribose-5-phosphate + Niacin (rxn24929; gapfilling)
ADP + Phosphate + 2 H+ + Oxalosuccinate <=> H2O + ATP + CO2 + 2-Oxoglutarate (rxn24940; gapfilling)
(3S)-3-Hydroxycyclocitral + UDP-GLUCOSE <=> UDP + H+ + Picrocrocin (rxn24954; gapfilling)
13(S)-HPODE <=> H2O + (9Z,11E,1'E)-12-(1'-hexenyloxy)-9,11-dodecadienoic acid (rxn24964; gapfilling)
(2Z)-5-oxohex-2-enedioate <=> 2-Hydroxymuconate (rxn24985; gapfilling)
Farnesyldiphosphate <=> PPi + alpha-Cubebene (rxn24999; gapfilling)
Farnesyldiphosphate <=> PPi + beta-copaene (rxn25000; gapfilling)
Farnesyldiphosphate => PPi + seli-3,7(11)-diene (rxn25002; gapfilling)
Farnesyldiphosphate => PPi + guaia-6,9-diene (rxn25003; gapfilling)
Farnesyldiphosphate <=> PPi + longicyclene (rxn25004; gapfilling)
Farnesyldiphosphate => PPi + beta-Gurjunene (rxn25006; gapfilling)
NAD + H+ + Propionyl-CoA + ETF-Oxidized <=> NADH + Acrylyl-CoA + ETF-Reduced (rxn25007; gapfilling)
Geranyldiphosphate => PPi + (-)-2-carene (rxn25011; gapfilling)
NAD + DIHYDROLIPOYL-GCVH <=> NADH + H+ + PROTEIN-LIPOYLLYSINE (rxn25042; gapfilling)
O2 + Acetone + Reduced-Flavoproteins <=> H2O + H+ + Acetol + Oxidized-Flavoproteins (rxn25044; gapfilling)
NADPH + O2 + Acetol => H2O + NADP + Acetate + Formaldehyde (rxn25048; gapfilling)
NAD + 2-HYDROXYGLUTARIC_ACID <=> NADH + 2-Oxoglutarate + H+ (rxn25052; gapfilling)
H2O + Thymine + Acceptor <=> H+ + 5-Methylbarbiturate + Donor-H2 (rxn25053; gapfilling)
(6E,8Z,11Z,14Z)-(5s)-5-hydroperoxycosa-6,8,11,14-tetraenoate => H2O + LTA4 (rxn25054; gapfilling)
2 H+ + Benzylsuccinyl-CoA + 2 ETF-Oxidized <=> E-Phenylitaconyl-CoA + 2 ETF-Reduced (rxn25055; gapfilling)
Lipoyl-AMP + Lipoyl-Protein <=> AMP + Lipoyl-Protein-N6-lipoyllysine (rxn25056; gapfilling)
O2 + 2-Oxoglutarate + Protein N6-methyl-L-lysine <=> CO2 + Succinate + Formaldehyde + Protein-L-lysine (rxn25057; gapfilling)
O2 + L-Tryptophan => N-Formyl-L-kynurenine (rxn25059; gapfilling)
H2O + Ox-Thioredoxin + Protein-L-methionine <=> Protein-L-Methionine-S-Oxides + Red-Thioredoxin (rxn25060; gapfilling)
3-aminomethylindole => L-Tryptophan (rxn25070; gapfilling)
S-Adenosyl-L-methionine + 3-aminomethylindole <=> S-Adenosyl-homocysteine + H+ + MAMI (rxn25071; gapfilling)
S-Adenosyl-L-methionine + MAMI => S-Adenosyl-homocysteine + H+ + Gramine (rxn25072; gapfilling)
13-Hydroxylupinine + Tiglyl-CoA => CoA + 13-[(E)-2-methylcrotonoyl]oxylupanine (rxn25076; gapfilling)
O2 + 2 H+ + (+)-sesamolinol => 2 H2O + (+)-sesamolin (rxn25084; gapfilling)
O2 + 2 H+ + (+)-sesamin => H2O + (+)-sesamolin (rxn25085; gapfilling)
Feruloyl-CoA + Serotonin => CoA + H+ + ferulic acid serotonin amide (rxn25095; gapfilling)
S-Adenosyl-L-methionine + beta-peltatin <=> S-Adenosyl-homocysteine + H+ + beta-Peltatin A methyl ether (rxn25114; gapfilling)
O2 + 2 H+ + beta-Peltatin A methyl ether => H2O + 6-methoxypodophyllotoxin (rxn25116; gapfilling)
O2 + H+ + PNP + NADH-P-OR-NOP <=> H2O + Nitrite + Chinone + NAD-P-OR-NOP (rxn25117; gapfilling)
H2O + ethylphosphate <=> Phosphate + Ethanol (rxn25123; gapfilling)
H2O + Purine <=> 3 H+ + 8-hydroxypurine (rxn25126; gapfilling)
H2O + Purine => 2 H+ + HYXN (rxn25128; gapfilling)
H2O + 5-formyl-3-hydroxy-2-methylpyidine-4-carboxylate => 3 H+ + 3-Hydroxy-2-methylpyridine-4,5-dicarboxylate (rxn25129; gapfilling)
2 H+ + cobalt-precorrin-8x <=> Cobyrinate (rxn25132; gapfilling)
H2O + adenosylcobalamin 5'-phosphate <=> Phosphate + Calomide (rxn25133; gapfilling)
L-ARABINOSE + NAD-P-OR-NOP <=> H+ + L-Arabinono-1,4-lactone + NADH-P-OR-NOP (rxn25137; gapfilling)
H2O + 2,5-Dioxopentanoate + NAD-P-OR-NOP <=> 2-Oxoglutarate + 2 H+ + NADH-P-OR-NOP (rxn25138; gapfilling)
NADP + D-ARABINOSE <=> NADPH + H+ + D-Arabinono-1,4-lactone (rxn25140; gapfilling)
L-Sorbosone <=> L-sorbosone 2,6-lactone (rxn25141; gapfilling)
L-Sorbosone => L-sorbosone 1,4-lactone (rxn25142; gapfilling)
Acceptor + L-sorbosone 1,4-lactone <=> L-Ascorbate + H+ + Donor-H2 (rxn25143; gapfilling)
L-Sorbose + Acceptor <=> L-Sorbosone + Donor-H2 (rxn25145; gapfilling)
L-xylo-hex-3-ulono-1,4-lactone <=> L-Ascorbate + H+ (rxn25147; gapfilling)
NADPH + H+ + dihydrogeranylgeranyl-bacteriopheophytin => NADP + tetrahydrogeranylgeranyl-bacteriopheophytin (rxn25158; gapfilling)
NADPH + 13(1)-Hydroxy-Mg-protoporphyrin IX 13-monomethyl ester => NADP + 3 H+ + 13(1)-Oxo-Mg-protoporphyrin IX 13-monomethyl ester (rxn25161; gapfilling)
O2 + 3-methyl-4-nitrocatechol => H+ + 2-hydroxy-5-nitro-6-oxohepta-2,4-dienoate (rxn25173; gapfilling)
H2O + 2-hydroxy-5-nitro-6-oxohepta-2,4-dienoate => Acetate + H+ + 2-hydroxy-5-nitropenta-2,4-dienoate (rxn25174; gapfilling)
4-hydroxylaminotoluene => 2-amino-5-methylphenol (rxn25176; gapfilling)
2-amino-5-methyl-muconate semialdehyde => H2O + H+ + 5-methyl-picolinate (rxn25177; gapfilling)
H2O + NAD + 2-amino-5-methyl-muconate semialdehyde <=> NADH + 2 H+ + 2-amino-5-methyl-muconate (rxn25178; gapfilling)
O2 + 2-amino-5-methylphenol => 2-amino-5-methyl-muconate semialdehyde (rxn25179; gapfilling)
NADPH + H+ + 1-chloro-4-nitrosobenzene <=> NADP + 1-chloro-4-hydroxylaminobenzene (rxn25181; gapfilling)
1-chloro-4-hydroxylaminobenzene => 2-amino-5-chlorophenol (rxn25182; gapfilling)
O2 + 2-amino-5-chlorophenol => 2-amino-5-chloromuconate semialdehyde (rxn25183; gapfilling)
H2O + NAD + 2-amino-5-chloromuconate semialdehyde <=> NADH + 2 H+ + 2-amino-5-chloromuconate (rxn25184; gapfilling)
H2O + 2-amino-5-chloromuconate <=> NH3 + 2-hydroxy-5-chloromuconate (rxn25185; gapfilling)
H2O + 2-amino-5-methyl-muconate => NH3 + 2-Oxo-5-methyl-cis-muconate (rxn25187; gapfilling)
H+ + 2-Oxo-5-methyl-cis-muconate => CO2 + 2-oxo-4-hexenoate (rxn25188; gapfilling)
H2O + 2-oxo-4-hexenoate <=> 2 H+ + 2-oxo-4-hydroxyhexanoate (rxn25189; gapfilling)
2 H+ + 2-oxo-4-hydroxyhexanoate <=> Pyruvate + Propanal (rxn25190; gapfilling)
2-Hydroxymuconate <=> (3Z)-2-oxohex-3-enedioate (rxn25191; gapfilling)
3-Phosphoglycerate + NDP-alpha-D-glucoses <=> 2-O-(alpha-D-Glucopyranosyl)-3-phospho-D-glycerate + Nucleoside-Diphosphates (rxn25196; gapfilling)
O2 + p-Hydroxybenzaldehyde + Reduced-Flavoproteins <=> H2O + H+ + Protocatechualdehyde + Oxidized-Flavoproteins (rxn25202; gapfilling)
NADPH + H+ + (3R,5R)-clavaldehyde <=> NADP + Clavulanate (rxn25218; gapfilling)
Alliin <=> Dehydroalanine + allylsulfenate (rxn25219; gapfilling)
H2O + PRENSCO <=> NH3 + Pyruvate + 1-propenylsulfenate (rxn25225; gapfilling)
1-propenylsulfenate <=> Thiopropanal S-oxide (rxn25227; gapfilling)
2 1-propenylsulfenate <=> H2O + thiosulfinate (rxn25228; gapfilling)
H2O + O2 + 3-(Ethylthio)alanine <=> H2O2 + 3-(ethylsulfinyl)-L-alanine (rxn25229; gapfilling)
H2O + 3-(ethylsulfinyl)-L-alanine <=> NH3 + Pyruvate + ethylsulfenate (rxn25230; gapfilling)
2 H+ + 3-(Ethylthio)alanine => L-Cysteine + Bimethyl (rxn25232; gapfilling)
4 O2 + CoA + 2 ACP + 8-Methyl-6-nonenoic acid => 3 H2O + H+ + Isobutyryl-CoA + 2 Malonyl-acyl-carrierprotein- (rxn25238; gapfilling)
Farnesyldiphosphate => PPi + (Z,E)-alpha-farnesene (rxn25240; gapfilling)
ATP + L-Glutamate + 2-Propanamine => ADP + Phosphate + H+ + GIPA (rxn25245; gapfilling)
O2 + H+ + GIPA + NADH-P-OR-NOP <=> H2O + GALO + NAD-P-OR-NOP (rxn25246; gapfilling)
H2O + GALO <=> L-Glutamate + L-2-aminopropan-1-ol (rxn25249; gapfilling)
L-2-aminopropan-1-ol + NAD-P-OR-NOP <=> H+ + L-2-aminopropionaldehyde + NADH-P-OR-NOP (rxn25250; gapfilling)
L-2-aminopropan-1-ol => NH3 + Propanal (rxn25253; gapfilling)
H2O + L-2-aminopropionaldehyde + NAD-P-OR-NOP <=> L-Alanine + 2 H+ + NADH-P-OR-NOP (rxn25254; gapfilling)
H2O + Propanal + NAD-P-OR-NOP <=> 2 H+ + Propionate + NADH-P-OR-NOP (rxn25257; gapfilling)
H2O + H+ + Malonyl-CoA + 1-Pyrroline-5-carboxylate => CoA + CO2 + (2S,5S)-trans-Carboxymethylproline (rxn25258; gapfilling)
ATP + (2S,5S)-trans-Carboxymethylproline => PPi + AMP + H+ + (3S,5S)-Carbapenam-3-carboxylate (rxn25259; gapfilling)
O2 + 2-Oxoglutarate + (3S,5S)-Carbapenam-3-carboxylate => H2O + CO2 + Succinate + 1-Carbapen-2-em-3-carboxylic acid (rxn25260; gapfilling)
(3S,5S)-Carbapenam-3-carboxylate <=> (3S,5R)-carbapenam (rxn25261; gapfilling)
(3S,5R)-carbapenam => 2 H+ + 1-Carbapen-2-em-3-carboxylic acid (rxn25262; gapfilling)
H2O + L-Glutamate + GDP-4-dehydro-D-rhamnose <=> 2-Oxoglutarate + 2 H+ + 4-amino-4,6-dideoxy-D-mannose (rxn25263; gapfilling)
2 H+ + GDP-4-dehydro-D-rhamnose <=> H2O + GDP-4-dehydro-3,6-dideoxymannose (rxn25264; gapfilling)
H+ + GDP-4-dehydro-3,6-dideoxymannose + NADH-P-OR-NOP <=> GDP-L-colitose + NAD-P-OR-NOP (rxn25265; gapfilling)
(2S)-Methylsuccinyl-CoA <=> 2 H+ + Mesaconyl-CoA (rxn25269; gapfilling)
H2O + Mesaconyl-CoA <=> (2R,3S)-beta-methylmalyl-CoA (rxn25270; gapfilling)
(2R,3S)-beta-methylmalyl-CoA <=> Glyoxalate + Propionyl-CoA (rxn25271; gapfilling)
Succinyl-CoA + D-Citramalate <=> Succinate + (R)-citramalyl-CoA (rxn25272; gapfilling)
ATP + NADPH + CoA + H+ + Hydracrylic acid => H2O + NADP + PPi + AMP + Propionyl-CoA (rxn25273; gapfilling)
UDPMurAc(oyl-L-Ala-D-gamma-Glu-L-Lys-D-Ala-D-Ala) + di-trans,poly-cis-Undecaprenyl phosphate <=> UMP + N-acetylmuramoyl-L-alanyl-gamma-D-glutamyl-L-lysyl- D-alanyl-D-alanine-diphosphoundecaprenol (rxn25274; gapfilling)
UDP-N-acetylglucosamine + N-acetylmuramoyl-L-alanyl-gamma-D-glutamyl-L-lysyl- D-alanyl-D-alanine-diphosphoundecaprenol <=> UDP + H+ + GlcNAc-(1->4)-MurNAc(oyl-L-Ala-gamma-D-Glu-L-Lys-D-Ala-D-Ala)-diphosphoundecaprenol (rxn25276; gapfilling)
2-methyl-trans-aconitate <=> cis-2-Methylaconitate (rxn25278; gapfilling)
(2S,3S)-2-hydroxybutane-1,2,3-tricarboxylate <=> H2O + 2-methyl-trans-aconitate (rxn25279; gapfilling)
S-Adenosyl-L-methionine + Coniine <=> S-Adenosyl-homocysteine + H+ + (+)-N-Methylconiine (rxn25281; gapfilling)
H2O + O2 + L-Phenylalanine + H+ => CO2 + NH3 + H2O2 + alpha-Tolualdehyde (rxn25282; gapfilling)
UDPglucuronate + Caryophyllin <=> UDP + H+ + Oleanoic acid 3-O-glucuronide (rxn25286; gapfilling)
UDP-galactose + Oleanoic acid 3-O-glucuronide <=> UDP + H+ + oleanolate 3-beta-D-glucuronoside-(3,1)-galactoside (rxn25288; gapfilling)
Oleanoic acid 3-O-glucuronide + UDP-GLUCOSE => UDP + oleanolate 3-beta-D-glucuronoside-28-glucoside (rxn25289; gapfilling)
UDP-galactose + oleanolate 3-beta-D-glucuronoside-28-glucoside <=> UDP + H+ + oleanolate 3-beta-D-glucuronoside-(3,1)-galactoside-28-glucoside (rxn25292; gapfilling)
oleanolate 3-beta-D-glucuronoside-(3,1)-galactoside + UDP-GLUCOSE => UDP + oleanolate 3-beta-D-glucuronoside-(3,1)-galactoside-28-glucoside (rxn25293; gapfilling)
oleanolate-3-beta-D-glucuronoside-(3,1)-galactoside-(4,1)-glucoside + UDP-GLUCOSE => UDP + oleanolate-3-beta-D-glucuronoside-(3,1)-galactoside-(4,1)-glucoside-28-glucoside (rxn25295; gapfilling)
oleanolate 3-beta-D-glucuronoside-(3,1)-galactoside-28-glucoside + UDP-GLUCOSE <=> UDP + H+ + oleanolate-3-beta-D-glucuronoside-(3,1)-galactoside-(4,1)-glucoside-28-glucoside (rxn25297; gapfilling)
oleanolate 3-beta-D-glucuronoside-(3,1)-galactoside + UDP-GLUCOSE <=> UDP + H+ + oleanolate-3-beta-D-glucuronoside-(3,1)-galactoside-(4,1)-glucoside (rxn25299; gapfilling)
2-Hydroxyethylphosphonate + Methylcobalamin <=> H+ + Vitamin B12r + 2-Hydroxypropylphosphonate (rxn25301; gapfilling)
Gypsogenin + UDP-GLUCOSE => UDP + gypsogenin-28-beta-D-glucoside (rxn25302; gapfilling)
gypsogenate + UDP-GLUCOSE => UDP + gypsogenate-28-beta-D-glucoside (rxn25304; gapfilling)
16-alpha-hydroxygypsogenate + UDP-GLUCOSE => UDP + 16-alpha--hydroxygypsogenic acid-28-beta-D-glucoside (rxn25306; gapfilling)
S-Adenosyl-L-methionine + Phloroglucinol <=> S-Adenosyl-homocysteine + H+ + 3,5-Dihydroxyanisole (rxn25310; gapfilling)
S-Adenosyl-L-methionine + 3,5-Dihydroxyanisole <=> S-Adenosyl-homocysteine + H+ + 1-Hydroxy-3,5-dimethoxybenzene (rxn25311; gapfilling)
S-Adenosyl-L-methionine + 1-Hydroxy-3,5-dimethoxybenzene <=> S-Adenosyl-homocysteine + H+ + 1,3,5-trimethoxybenzene (rxn25312; gapfilling)
CPD0-971 <=> Truncated-Limit-Dextrins (rxn25313; gapfilling)
Phosphate + CPD0-1027 <=> Glucose-1-phosphate (rxn25316; gapfilling)
2 (1R,6S)-6-Amino-5-oxocyclohex-2-ene-1-carboxylate => 2 H2O + 2 H+ + (1R,6R)-1,2,5,5a,6,7-hexahydrophenazine-1,6-dicarboxylate (rxn25317; gapfilling)
2-beta,3-beta-Dihydroxyolean-12-ene-23,28-dioic acid + UDP-GLUCOSE <=> UDP + Medicagenate-Monoglucosides (rxn25318; gapfilling)
(3-beta,4-alpha)-3,23-Dihydroxyolean-12-en-28-oic acid + UDP-GLUCOSE <=> UDP + Hederagenin-Monoglucosides (rxn25319; gapfilling)
(Hydroxymethylphenyl)succinyl-CoA + Acceptor <=> Benzoylsuccinyl-CoA + Donor-H2 (rxn25328; gapfilling)
7-hydroxy-4'5'-dimethoxyisoflavone => 2',7-dihydroxy-4',5'-dimethoxyisoflavone (rxn25332; gapfilling)
S-Adenosyl-L-methionine + 2',7-dihydroxy-4',5'-dimethoxyisoflavone <=> S-Adenosyl-homocysteine + H+ + 7-Hydroxy-2',4',5'-trimethoxyisoflavone (rxn25334; gapfilling)